Left side:
- 1-eicosanoyl-2-(5Z,8Z,11Z,14Z)-eicosatetraenoyl-sn-glycerol [1-icosanoyl-2-arachidonoyl-sn-glycerol]: CHEBI:87223; formula C43H76O5, charge 0; SMILES CCCCC/C=C\C/C=C\C/C=C\C/C=C\CCCC(=O)O[C@@H](CO)COC(=O)CCCCCCCCCCCCCCCCCCC
- ATP [ATP(4−)]: CHEBI:30616; formula C10H12N5O13P3, charge -4; SMILES Nc1ncnc2c1ncn2[C@@H]1O[C@H](COP(=O)([O-])OP(=O)([O-])OP(=O)([O-])[O-])[C@@H](O)[C@H]1O
Right side:
- 1-eicosanoyl-2-(5Z,8Z,11Z,14Z)-eicosatetraenoyl-sn-glycero-3-phosphate [1-icosanoyl-2-arachidonoyl-sn-glycero-3-phosphate(2−)]: CHEBI:77094; formula C43H75O8P, charge -2; SMILES CCCCC/C=C\C/C=C\C/C=C\C/C=C\CCCC(=O)O[C@H](COC(=O)CCCCCCCCCCCCCCCCCCC)COP(=O)([O-])[O-]
- ADP [ADP(3−)]: CHEBI:456216; formula C10H12N5O10P2, charge -3; SMILES Nc1ncnc2c1ncn2[C@@H]1O[C@H](COP(=O)([O-])OP(=O)([O-])[O-])[C@@H](O)[C@H]1O
- H(+) [hydron]: CHEBI:15378; formula H, charge 1; SMILES [H+]
Reaction SMILES (left to right): CCCCC/C=C\C/C=C\C/C=C\C/C=C\CCCC(=O)O[C@@H](CO)COC(=O)CCCCCCCCCCCCCCCCCCC.NC1=NC=NC2=C1N=CN2[C@@H]1O[C@H](COP(=O)([O-])OP(=O)([O-])OP(=O)([O-])[O-])[C@@H](O)[C@H]1O>>CCCCC/C=C\C/C=C\C/C=C\C/C=C\CCCC(=O)O[C@H](COC(=O)CCCCCCCCCCCCCCCCCCC)COP(=O)([O-])[O-].NC1=NC=NC2=C1N=CN2[C@@H]1O[C@H](COP(=O)([O-])OP(=O)([O-])[O-])[C@@H](O)[C@H]1O.[H+]
Status: approved, chemically balanced.

Enzymes curated in Swiss-Prot (5 proteins, 3 organisms):
- Homo sapiens (Human): DGKE, Diacylglycerol kinase epsilon (P52429; physiological direction left-to-right; experimental; PMID:19744926); DGKZ, Diacylglycerol kinase zeta (Q13574; physiological direction left-to-right; experimental; PMID:19744926)
- Mus musculus (Mouse): Dgkz, Diacylglycerol kinase zeta (Q80UP3; physiological direction left-to-right; by similarity); Dgke, Diacylglycerol kinase epsilon (Q9R1C6; physiological direction left-to-right; by similarity)
- Rattus norvegicus (Rat): Dgkz, Diacylglycerol kinase zeta (O08560; physiological direction left-to-right; by similarity)

Literature: PMID:19744926

These participants make up RHEA:40331: 1-eicosanoyl-2-(5Z,8Z,11Z,14Z)-eicosatetraenoyl-sn-glycerol + ATP = 1-eicosanoyl-2-(5Z,8Z,11Z,14Z)-eicosatetraenoyl-sn-glycero-3-phosphate + ADP + H(+)
